Ortholog: steryl-sulfatase
KEGG ortholog K01131
Symbol: STS
EC: 3.1.6.2

Reactions catalysed
Dehydroepiandrosterone sulfate + H2O <=> Dehydroepiandrosterone + Sulfate (R03404)
Cholesterol + Sulfate <=> Cholesterol sulfate + H2O (R08941)
Pregnenolone + Sulfate <=> 3beta-Hydroxypregn-5-en-20-one sulfate + H2O (R08942)

Pathways
Steroid hormone biosynthesis (map00140)
Metabolic pathways (map01100)

Diseases
X-linked ichthyosis (H00134)

Functional classification
Enzymes > 3. Hydrolases > 3.1  Acting on ester bonds > 3.1.6  Sulfuric-ester hydrolases > 3.1.6.2  steryl-sulfatase

Genes in model organisms
Homo sapiens (human): STS
Mus musculus (house mouse): Sts
Rattus norvegicus (rat): Sts
Danio rerio (zebrafish): sts

Cross-references
GO: 0004773

References
Stein C et al. Cloning and expression of human steroid-sulfatase. Membrane topology, glycosylation, and subcellular distribution in BHK-21 cells. J Biol Chem 264:13865-72 (1989) PMID:2668275
